Organism: Lactobacillus salivarius subsp. salivarius UCC118
Source: RegPrecise 3
Regulator type: RNA regulatory element
Size: 2 genes in 1 operons
Method: comparative genomics reconstruction; positions are relative to the first gene's start codon

Regulated operons:
- rplJ-rplL. Element: GGTCAAGTTAATAAT... at -156 (score 75.1). Genes: rplJ (LSL_1238): 50S ribosomal protein L10; rplL (LSL_1237): LSU ribosomal protein L7/L12 (P1/P2).

Regulon: L10_leader regulon
Biological process: Ribosome biogenesis
Regulator family: RF00557
Regulog: L10_leader - Lactobacillaceae
